MNXR181972: Ara-C kinase

Reaction: H(+) (MNXM1) + dCMP (MNXM266) + dADP (MNXM735047) = dATP (MNXM286) + 2'-deoxycytidine (MNXM704)
Mass and charge balanced.
Compounds:
- H(+) (MNXM1; mnx:PROTON), H, charge 1, SMILES [H+]
- dCMP (MNXM266; chebi:57566), C9H12N3O7P, charge -2, SMILES NC1=NC(=O)N([C@H]2C[C@H](O)[C@@H](COP(=O)([O-])[O-])O2)C=C1
- dADP (MNXM735047; chebi:57667), C10H12N5O9P2, charge -3, SMILES NC1=NC=NC2=C1N=CN2[C@H]1C[C@H](O)[C@@H](COP(=O)([O-])OP(=O)([O-])[O-])O1
- dATP (MNXM286; chebi:61404), C10H12N5O12P3, charge -4, SMILES NC1=NC=NC2=C1N=CN2[C@H]1C[C@H](O)[C@@H](COP(=O)([O-])OP(=O)([O-])OP(=O)([O-])[O-])O1
- 2'-deoxycytidine (MNXM704; chebi:15698), C9H13N3O4, charge 0, SMILES NC1=NC(=O)N([C@H]2C[C@H](O)[C@@H](CO)O2)C=C1
EC numbers: 2.7.1.74 (deoxycytidine kinase)

The same reaction in each source database:
- ModelSEED rxn36682 (Ara-C kinase; 2'-deoxycytidine kinase; DEOXYCYTIDINE-KINASE-RXN.c.metaexp.DADP_DATP; NTP:deoxycytidine 5'-phosphotransferase; arabinofuranosylcytosine kinase; deoxycytidine kinase; deoxycytidine kinase (phosphorylating); deoxycytidine-cytidine kinase): dATP + Deoxycytidine = H+ + dADP + dCMP
